OPC-8 (cpd39139) in ModelSEED biochemistry

formula C18H29O3, charge -1; SMILES CC/C=C\C[C@H]1C(=O)CC[C@H]1CCCCCCCC(=O)[O-]; InChIKey BZXZFDKIRZBJEP-GTOOTHNYSA-M

Synonyms: (1R,2R)-OPC-8; (1R,2R)-OPC8 anion; 8-[(1R,2R)-3-oxo-2-{(2Z)-pent-2-en-1-yl}cyclopentyl]octanoate; 8-{(1R,2R)-3-oxo-2-[(2Z)-pent-2-en-1-yl]cyclopentyl}octanoate; OPC-8:0(1-)

ChEBI 15720

Consumed in:
- NADP + OPC-8 <=> NADPH + H+ + 12-OPDA (rxn49439)
- ATP + CoA + OPC-8 <=> PPi + AMP + OPC8-CoA (rxn53783)